SCAT2 (Homo sapiens): relations recorded in Comparative Toxicogenomics Database

SCAT2 is affected by methylparaben [PMID 31745603].